Regulator: JARID2
Type: protein
Organism: Homo sapiens
Identifier: Q92833
Protein name: Protein Jumonji

Targets:
1. JARID2 down-regulates the activity of GATA4 by binding. PMID 15542826
2. JARID2 down-regulates the activity of NKX2-5 by binding. PMID 15542826
3. JARID2 represses the expression of MYOG by transcriptional regulation. PMID 23435416
4. JARID2 represses the expression of NPPA by transcriptional regulation (indirect). PMID 15542826